Organism: Homo sapiens

Regulation collected from pathway and interaction resources:
- hsa-miR-128a targets the mRNA of [this gene product] [miRTarBase; PMID 37814858]
- Binding partners, no direction known: NUDCD3 [HINT, IntAct; PMID 33961781, 25036637]

Intercellular roles and location: intracellular

Target: KLHDC8A
Identifier: Q8IYD2
Protein name: Kelch domain-containing protein 8A